Secondary metabolite biosynthetic diversity in the fungal family Hypoxylaceae and Xylaria hypoxylon
Secondary metabolite biosynthetic diversity in the fungal family Hypoxylaceae and Xylaria hypoxylon. E. Kuhnert, et al. Stud Mycol. 2021 Jun;99:100118. PMC8403587, F7

Proposed biosynthetic pathway for azaphilone diversification in the Hypoxylaceae. A; group A azaphilone biosynthesis. Enzymes responsible for diversification are highlighted in blue fonts. Lenormandin-type B refers to long-chain lenormandins lacking a third ring. B; cohaerin-type azaphilone biosynthesis. AT: acyltransferase, FAS: fatty acid synthase, hrPKS: highly reducing polyketide synthase, KR: trans-ketoreductase, MO: FAD-dependent monooxygenase, nrPKS: non-reducing polyketide synthase, OAS: orsellinic acid synthase, OxR: oxidoreductase.
